# pgrR regulon

Organism: Escherichia coli K-12 MG1655
Source: CoryneRegNet 7

Repressed targets (8):
Operon starting at b1327
  - ycjY (b1327), putative hydrolase YcjY: site ATCATTTAAATGAT, experimental (RegulonDB)
  - ymjC (b4525), putative uncharacterized protein YmjC: experimental (RegulonDB)
  - ymjD (b4673), uncharacterized protein YmjD: experimental (RegulonDB)
  - mpaA (b1326), murein tripeptide amidase A: experimental (RegulonDB)
Operon starting at b1321
  - tyrR (b1323), DNA-binding transcriptional dual regulator TyrR: experimental (RegulonDB)
  - ycjF (b1322), DUF697 domain-containing inner membrane protein YcjF: experimental (RegulonDB)
  - ycjX (b1321), DUF463 domain-containing protein YcjX: experimental (RegulonDB)
- ycjG (b1325), L-Ala-D/L-Glu epimerase: experimental (RegulonDB)

Regulator gene: b1328, DNA-binding transcriptional repressor PgrR
